Caption: Schematic drawing of the σEsignaling pathway. As stress sensor proteins, DegS protease is activated by the binding of the OMP C-terminus, and RseB is relieved from RseA by the accumulation of LPS in the periplasm. RseA is sequentially digested by DegS and ClpP, thereby releasing σE in the cytoplasm. Finally, σE along with RNA polymerase can induce the transcription of the htrA gene and other heat shock-relate genes.
Paper: Transcriptome analysis of heat resistance regulated by quorum sensing system in Glaesserella parasuis. Bingzhou Zhang, et al. Front Microbiol. 2022;13:968460. PMC9403865, F6
Pathway figure: Transcriptome analysis of heat resistance regulated by quorum sensing system in Glaesserella parasuis
